Compound: Octylamine
KEGG compound C01740
Also called: N-Octylamine; Monoctylamine

[Properties]
* Formula: C8H19N
* Exact mass: 129.1518
* Mol weight: 129.24

[Cross-references]
* CAS: 111-86-4
* PubChem: 4875
* ChEBI: 7728
* PDB-CCD: FKZ[PDBj]
* NIKKAJI: J5.115B
